PGF2a (cpd00488) in ModelSEED biochemistry

formula C20H33O5, charge -1, mass 353.0; SMILES CCCCC[C@H](O)/C=C/[C@@H]1[C@@H](C/C=C\CCCC(=O)[O-])[C@@H](O)C[C@H]1O; InChIKey PXGPLTODNUVGFL-YNNPMVKQSA-M

Synonyms: (+)-Prostaglandin F2a; (+)-prostaglandin F2a; (5Z,13E,15S)-9,11,15-trihydroxyprosta-5,13-dienoate; (5Z,13E)-(15S)-9,11,15-trihydroxyprosta-5,13-dienoate; (5Z,13E)-(15S)-9alpha,11alpha,15-Trihydroxyprosta-5,13-dienoate; (5Z,13E,15S)-9alpha,11alpha,15-trihydroxyprosta-5,13-dien-1-oate; (5Z,13E,15S)-9alpha,11alpha,15-trihydroxyprosta-5,13-dienoate; (5Z,9alpha,11alpha,13E,15S)-9,11,15-Trihydroxyprosta-5,13-dienoate

KEGG C00639; MetaCyc 5Z13E-15S-9-ALPHA11-ALPHA15-TRIHY; ChEBI 57404; BiGG prostgf2

Formed in:
- 2 H+ + Prostaglandin H2 + A <=> PGF2a + AH2 (rxn06146)
- Prostaglandin H2 + AH2 <=> PGF2a + A (rxn15318)
- Prostaglandin H2 + trdrd <=> PGF2a + trdox (rxn16348, EC 1.11.1.20)
- Prostaglandin H2 + Red-Thioredoxin <=> PGF2a + Ox-Thioredoxin (rxn22405, EC 1.11.1.20)
- PGF2a [inside] <=> PGF2a [outside] (rxn32895)
- Prostaglandin H2 + thioredoxin-dithiol <=> PGF2a + trdox (rxn49816)
- NADPH + H+ + Prostaglandin H2 => NADP + PGF2a (rxn52059)
- H2O + prostaglandin F2alpha 1-glyceryl ester => H+ + Glycerol + PGF2a (rxn52594)
- H2O + prostaglandin F2alpha-CoA => CoA + H+ + PGF2a (rxn54763)
Consumed in:
- NADP + PGF2a <=> NADPH + H+ + Dinoprostone (rxn01881, EC 1.1.1.184, 1.1.1.189)
- NAD + PGF2a <=> NADH + H+ + 15-Keto-PGF2a (rxn01941, EC 1.1.1.141, 1.1.1.196)
- NADP + PGF2a <=> NADPH + H+ + Prostaglandin D2 (rxn01942, EC 1.1.1.188)
- NADP + PGF2a <=> NADPH + H+ + 15-Keto-PGF2a (rxn55473)
- PGF2a => 2,3,4,5-tetranor-prostaglandin FM (rxn59412)